Pathway figure: Warburg effect, hexokinase-II, and radioresistance of laryngeal carcinoma
Paper: Warburg effect, hexokinase-II, and radioresistance of laryngeal carcinoma. Jiang-Tao Zhong, et al. Oncotarget. 2017 Feb 21;8(8):14133-14146. PMC5355168, Figure 1
Automatic matches of the figure's words to Homo sapiens gene names (unchecked): SOCS1, INPP4B, STAT3

Caption: Glucose which across the plasma membrane via Glut-1 is phosphorylated by HK-II bound to VDAC located on the outer mitochondrial membrane. The ATP involved in the phosphorylation of glucose is transfered by ANT through the HK-II/VDAC complex. The product Glu-6-P enters into the pentose phosphate shunt for biosynthesis of nucleic acid precursors (not shown), and the glycolytic pathway. Most pyruvate is reduced to lactate and some is directed to mitochondria via the pyruvate carrier for the TCA cycle for energy generation and biosynthesis. The HIF-1α/INPP4B/Akt/mTOR/S6K, PTEN/PI3K/Akt/mTOR/4E-BP1, miR-155/SOCS1/STAT3, miR-155/(C/EBPβ)/miR-143, p53/miR-143 and c-MYC signaling pathways are showed here. See details in the text. Abbreviations: HK-II: Hexokinase-II; Glut-1: glucose transporter-1; VDAC: voltage-dependent anion channel; ANT: adenine nucleotide translocator; Glu-6-P: Glucose-6-P; TCA cycle: tri-carboxylic acid cycle.
